MNXR201273: reaction in the MetaNetX namespace

Reaction: decanal (MNXM7260) + H2O2 (MNXM732620) = O2 (MNXM735438) + decan-1-ol (MNXM8520)
Mass and charge balanced.

The same reaction in each source database:
- Rhea 69496: decan-1-ol + O2 = decanal + H2O2
